BRAFT complex
Homo sapiens, CORUM

The BRAFT complex contains several other proteins of unknown function, called FAAPs or BLAPs. FAAP 43 has been identified as FANCL/PHF9 in a following paper (PMID:12973351).

Synonyms: BLM complex I
Functions: nucleus; DNA repair; DNA damage response; chromosome organization
Disease: BRAFT complex is involved in Fanconi Anemia (FA) and Bloom Syndrome (BS).
Purification: anti bait coimmunoprecipitation
Reference: PMID 12724401

Subunits (13):
- BLM (BLM RecQ like helicase): RecQ-like DNA helicase BLM
- FANCA (FA complementation group A): Fanconi anemia group A protein
- FANCC (FA complementation group C): Fanconi anemia group C protein
- FANCE (FA complementation group E): Fanconi anemia group E protein
- FANCF (FA complementation group F): Fanconi anemia group F protein
- FANCG (FA complementation group G): Fanconi anemia group G protein
- FANCL (FA complementation group L): E3 ubiquitin-protein ligase FANCL
- MLH1 (mutL homolog 1): DNA mismatch repair protein Mlh1
- RMI1 (RecQ mediated genome instability 1): RecQ-mediated genome instability protein 1
- RPA1 (replication protein A1): Replication protein A 70 kDa DNA-binding subunit
- RPA2 (replication protein A2): Replication protein A 32 kDa subunit
- RPA3 (replication protein A3): Replication protein A 14 kDa subunit
- TOP3A (DNA topoisomerase III alpha): DNA topoisomerase 3-alpha
